Organism: Rattus norvegicus
Source: CORUM
Cell line: brain
Purification: far western blotting
Reference: PMID 15975093

Subunits (4):
- Snap25 (synaptosome associated protein 25): Synaptosomal-associated protein 25
- Stx1a (syntaxin 1A): Syntaxin-1A
- Syt1 (synaptotagmin 1): Synaptotagmin-1
- Vamp2 (vesicle-associated membrane protein 2): Vesicle-associated membrane protein 2

Complex: SNARE complex (Stx1a, Snap25, Vamp2, Syt1)
SNARE (N-ethylmaleimide-sensitive factor attachment protein receptor) complexes are responsible for membrane fusion in the secretory pathway.
Functions: vesicle fusion; synaptic vesicle transport; synaptic vesicle exocytosis
